Sulf1 (MGI:MGI:2138563)
GO-CAM causal activity model. Organism: Mus musculus.

Annotated activities:
- Sulf1 has N-acetylglucosamine-6-sulfatase activity [sequence orthology: PMID 12368295]
- Sulf1 has arylsulfatase activity [sequence orthology: PMID 12368295]
- Sulf1 acts causally upstream of or within sulfur compound metabolic process [sequence orthology: PMID 12368295]
Other statements:
- Sulf1 (located in extracellular region) [sequence orthology: PMID 12368295]